Organism: Mus musculus

Ligands in cell-cell communication lists:
Agt (Angiotensinogen): listed by NicheNet v1; predicted
Apln (Apelin): listed by NicheNet v1; predicted
Ccl19 (C-C motif chemokine 19): listed by NicheNet v1; predicted
Ccl20 (C-C motif chemokine 20): listed by NicheNet v1; predicted
Ccl21a (C-C motif chemokine 21a): listed by NicheNet v1; predicted
Ccl25 (C-C motif chemokine 25): listed by NicheNet v1; predicted
Ccl28 (C-C motif chemokine 28): listed by NicheNet v1; predicted
Ccl5 (C-C motif chemokine 5): listed by NicheNet v1; predicted
Cort (Cortistatin): listed by NicheNet v1; predicted
Cxcl1 (Growth-regulated alpha protein): listed by NicheNet v1; predicted
Cxcl10 (C-X-C motif chemokine 10): listed by NicheNet v1; predicted
Cxcl11 (C-X-C motif chemokine 11): listed by NicheNet v1; predicted
Cxcl12 (Stromal cell-derived factor 1): listed by NicheNet v1; predicted
Cxcl13 (C-X-C motif chemokine 13): listed by NicheNet v1; predicted
Cxcl16 (C-X-C motif chemokine 16): listed by NicheNet v1; predicted
Cxcl2 (C-X-C motif chemokine 2): listed by NicheNet v1; predicted
Cxcl5 (C-X-C motif chemokine 5): listed by NicheNet v1; predicted
Cxcl9 (C-X-C motif chemokine 9): listed by NicheNet v1; predicted
Gal (Galanin peptides): listed by NicheNet v1; predicted
Gm13306: listed by NicheNet v1; predicted
Hc: listed by NicheNet v1; predicted
Insl5 (Insulin-like peptide INSL5): listed by NicheNet v1; predicted
Npy (Pro-neuropeptide Y): listed by NicheNet v1; predicted
Pdyn (Proenkephalin-B): listed by NicheNet v1; predicted
Penk (Proenkephalin-A): listed by NicheNet v1; predicted
Pf4 (Platelet factor 4): listed by NicheNet v1; predicted
Pmch (Pro-MCH): listed by NicheNet v1; predicted
Pnoc (Prepronociceptin): listed by NicheNet v1; predicted
Pomc (Pro-opiomelanocortin): listed by NicheNet v1; predicted
Ppbp: listed by NicheNet v1; predicted
Ppy (Pancreatic polypeptide prohormone): listed by NicheNet v1; predicted
Pyy (Peptide YY): listed by NicheNet v1; predicted
Rln3 (Relaxin-3): listed by NicheNet v1; predicted
Saa1 (Serum amyloid A-1 protein): listed by NicheNet v1; predicted
Sst (Somatostatin): listed by NicheNet v1; predicted

Receptor: Tas2r137